Relations of Homo sapiens 4-(N-nitrosomethylamino)-1-(3-pyridyl)butan-1-one in Comparative Toxicogenomics Database, through Pathway Commons

4-(N-nitrosomethylamino)-1-(3-pyridyl)butan-1-one is used to produce 4-Hydroxy-1-(3-pyridinyl)-1-butanone; 4-oxo-4-(pyridin-3-yl)butanal.
4-(N-nitrosomethylamino)-1-(3-pyridyl)butan-1-one reacts with N'-Nitrosonornicotine.